(Gal2Me6Me)1 (Glc)1
KEGG glycan G09891

[Properties]
Mass: 370.4
Composition: (Gal2Me6Me)1 (Glc)1

[Cross-references]
CCSD
GlyTouCan: G92989HD
JCGGDB: JCGG-STR015015
